Ortholog: putative flavoprotein involved in K+ transport
KEGG ortholog K07222

## Functional classification
- KEGG Orthology (KO) > Not Included in Pathway or Brite > Unclassified: signaling and cellular processes > Others

## Genes in model organisms
- Bacillus subtilis subsp. subtilis 168: yrdP
- Pseudomonas aeruginosa PAO1: PA5393
- Synechocystis sp. PCC 6803: slr0801

## Cross-references
- COG: COG2072

## References
- Sturr MG et al. A Bacillus subtilis locus encoding several gene products affecting transport of cations. Gene 188:91-4 (1997) PMID:9099864
- Guffanti AA et al. An antiport mechanism for a member of the cation diffusion facilitator family: divalent cations efflux in exchange for K+ and H+. Mol Microbiol 45:145-53 (2002) doi:10.1046/j.1365-2958.2002.02998.x
